Rhodopsin (cpd11750) in ModelSEED biochemistry

formula C20H28R, charge 0, mass 269.0; SMILES *=C/C=C(C)/C=C\C=C(C)\C=C\C1=C(C)CCCC1(C)C

Synonyms: Visual purple

KEGG C00778, G00412; BiGG rhodopsin

Formed in:
- 2 H+ + 11-cis-Retinal <=> H2O + Rhodopsin (rxn35467)
Consumed in:
- ATP + Rhodopsin <=> ADP + Phosphorhodopsin (rxn06274, EC 2.7.11.14)
- Rhodopsin <=> 11-cis-Retinal (rxn06275)
- Rhodopsin <=> Bathorhodopsin (rxn06276)
- hn + Rhodopsin <=> Bathorhodopsin (rxn11969)
- Rhodopsin + 1.6 photon (451 to 526 nm, blue/green) <=> Bathorhodopsin (rxn35466)